Reaction: Acyl-dihydroxyacetone phosphate + Hydroxy alkyl chain = 1-alkyldihydroxyacetone phosphate + Rtotal c
Not balanced or not checked.

The same reaction in each source database:
- BiGG: H+ + Rtotal c + 1-alkyldihydroxyacetone phosphate = Hydroxy alkyl chain + Acyl-dihydroxyacetone phosphate

Names: Alkylglycerone phosphate synthase

Source identifiers: BiGG AGPSx_cho
MetaNetX MNXR138030
